MNXR207145: reaction in the MetaNetX namespace

Reaction: (S)-carnitine (MNXM1105736) [side 1] + O-malonyl-D-carnitine (MNXM1363765) [side 2] = (S)-carnitine (MNXM1105736) [side 2] + O-malonyl-D-carnitine (MNXM1363765) [side 1]
Mass and charge balanced. Transport between compartments.
Compounds:
- (S)-carnitine (MNXM1105736; chebi:11060), C7H15NO3, charge 0, SMILES C[N+](C)(C)C[C@@H](O)CC(=O)[O-]
- O-malonyl-D-carnitine (MNXM1363765; chebi:86047), C10H17NO6, charge 0, SMILES C[N+](C)(C)C[C@H](CC(=O)[O-])OC(=O)CC(=O)O

The same reaction in each source database:
- VMH r1004: L-Carnitine [cytosol] + Malonylcarnitine [endoplasmic reticulum] => L-Carnitine [endoplasmic reticulum] + Malonylcarnitine [cytosol]
- VMH r1005: L-Carnitine [cytosol] + Malonylcarnitine [mitochondrion] => L-Carnitine [mitochondrion] + Malonylcarnitine [cytosol]
- VMH r1006: L-Carnitine [peroxisome] + Malonylcarnitine [cytosol] => L-Carnitine [cytosol] + Malonylcarnitine [peroxisome]
